The mevalonate (MA) pathway: sterol and nonsterol products
Simvastatin Inhibits Airway Hyperreactivity. Amir A. Zeki, et al. Am J Respir Crit Care Med. 2009 Oct 15;180(8):731-740. PMC2778150, S1

The mevalonate (MA) pathway: sterol and nonsterol products. Simvastatin and other statins directly inhibit the rate-limiting enzyme hydroxymethylglutaryl (HMG)-CoA reductase to prevent conversion of HMG-CoA to mevalonate. The MA pathway leads to sterol and nonsterol products, that is, cholesterol and the isoprenoids farnesyl pyrophosphate (FPP) and geranylgeranyl pyrophosphate (GGPP), respectively. Isoprenylation describes the formation of covalent bonds between FPP and Ras, and/or between GGPP and RhoA via enzymes farnesyltransferase and geranylgeranyltransferase, respectively. This then allows inactive cytosolic small G proteins Ras and RhoA to attach to the cell membrane as the active form, to transduce signaling cascades. Adapted from Takeda and colleagues (). FTase = farnesyltransferase; GGTase = geranylgeranyltransferase.

Possible Homo sapiens genes, matched automatically to the figure's text: RHOA, NRAS, KRAS, HRAS
